ACAP2-IT1 (Homo sapiens): relations recorded in Comparative Toxicogenomics Database

ACAP2-IT1 is affected by sodium arsenite [PMID 34032870].